Type: small molecule
Organism: Homo sapiens

Curated causal relations that act on it:
- DIO (protein family: DIO1, DIO3, DIO2) up-regulates the quantity of [this small molecule] by small molecule catalysis.
  Evidence (PMID 20978344; inferred from family member): The deiodinase family of enzymes controls the tissue-specific activation and inactivation of the prohormone thyroxine (T4)

Regulated entity: 3,3',5'-triiodo-L-thyronine
Identifier: CHEBI:11684